Caption: In the pathophysiology of Alzheimer's disease, some intrinsic and extrinsic triggers cause activation of some kinases which led to hyper-phosphorylation of Tau protein. This Tau hyper-phosphorylation causes disability of microtubules, which consequently causes aggregation of tau protein (Tau fibril) and neuro-filaments. On the other way, some intrinsic and extrinsic triggers cause activation of secretase family enzymes which initiate degradation of Amyloid precursor protein and led to production and formation of amyloid-beta. Amyloid-beta, Tau fibril/neuro-filament causes degeneration neural cells which cause Alzheimer's disease or dementia. As mentioned in the text, angiotensin-converting enzyme-2 causes inhibition of secretases family enzymes and kinases enzymes which can inhibit occurrences of Alzheimer's disease, dementia, or cognition impairment. According to some indirect evidence, it seems that infection with the COVID-19 virus can cause inhibition of the angiotensin-converting enzyme-2 signaling pathway, and it might be can have long-term neurological sequels such as activation of Alzheimer's or dementia triggers signaling pathway
Paper: Can Infection of COVID-19 Virus Exacerbate Alzheimer's Symptoms? Hypothetic Possible Role of Angiotensin-Converting Enzyme-2/Mas/ Brain-Derived Neurotrophic Factor Axis and Tau Hyper-phosphorylation. Sareh Kermanshahi, et al. Adv Biomed Res. 2020;9:36. PMC7532817, F1
Pathway figure: In the pathophysiology of Alzheimer's disease, some intrinsic and extrinsic triggers cause activation of some kinases which led to hyper-phosphorylation of Tau protein
